Cdkn2a (MGI:MGI:104738)
GO-CAM causal activity model. Organism: Mus musculus.

Annotated activities:
- Cdkn2a has cyclin-dependent protein serine/threonine kinase inhibitor activity [PMID 12130539, PMID 7651726, PMID 7739547]
- Cdkn2a acts causally upstream of or within regulation of cyclin-dependent protein serine/threonine kinase activity [PMID 7651726]
- Cdkn2a acts causally upstream of or within cellular senescence (occurs in osteoblast) [PMID 22729085]
- Cdkn2a acts causally upstream of or within positive regulation of apoptotic process involved in mammary gland involution [PMID 15105443]
- Cdkn2a acts causally upstream of or within negative regulation of protein binding [PMID 23277542]
- Cdkn2a acts causally upstream of or within regulation of gene expression (occurs in myeloid cell; input Trp53) [PMID 11438662]
- Cdkn2a acts causally upstream of or within oncogene-induced cell senescence (occurs in keratinocyte) [PMID 11551927]
- Cdkn2a acts causally upstream of or within regulation of cell cycle [PMID 7651726]
- Cdkn2a acts causally upstream of or within epidermis development [PMID 11551927]
- Cdkn2a acts causally upstream of or within epidermis development (occurs in cellular_component) [PMID 11551927]
- Cdkn2a acts causally upstream of or within cellular senescence (occurs in cellular_component; occurs in epidermis) [PMID 11551927]
- Cdkn2a acts causally upstream of or within keratinocyte proliferation [PMID 11551927]
- Cdkn2a acts causally upstream of or within keratinocyte differentiation [PMID 11551927]
- Cdkn2a acts causally upstream of or within oncogene-induced cell senescence (occurs in cellular_component; occurs in keratinocyte) [PMID 11551927]
- Cdkn2a acts causally upstream of or within somatic stem cell population maintenance (occurs in telencephalon; acts on population of neural stem cell) [PMID 18957199]
- Cdkn2a acts causally upstream of or within glucose homeostasis [PMID 22952318]
- Cdkn2a acts causally upstream of or within cellular response to hydrogen peroxide [PMID 20808772]
- Cdkn2a acts causally upstream of or within regulation of gene expression (occurs in myeloid cell; input Cdkn1a) [PMID 11438662]
- Cdkn2a acts causally upstream of or within negative regulation of ubiquitin-dependent protein catabolic process [PMID 23277542]
- Cdkn2a acts causally upstream of or within rRNA transcription [PMID 18809582]
- Cdkn2a acts causally upstream of or within negative regulation of cell cycle [PMID 15485902]
- Cdkn2a acts causally upstream of or within negative regulation of mammary gland epithelial cell proliferation [PMID 15105443]
- Cdkn2a acts causally upstream of or within cellular senescence [PMID 11748239, PMID 21911473]
- Cdkn2a acts causally upstream of or within obsolete regulation of DNA-binding transcription factor activity (input Trp53) [PMID 12154087]
- Cdkn2a acts causally upstream of or within regulation of nucleocytoplasmic transport [PMID 15485902]
- Cdkn2a acts causally upstream of or within negative regulation of cyclin-dependent protein serine/threonine kinase activity [PMID 12130539, PMID 7739547]
- Cdkn2a acts causally upstream of or within negative regulation of protein catabolic process [PMID 23277542]
- Cdkn2a has protein binding; input Npm1 [PMID 15485902, PMID 24616519]
- Cdkn2a has protein binding; input Mdm2 [PMID 15485902, PMID 15989966]
- Cdkn2a has protein binding; input Bcl6 [PMID 15567177]
- Cdkn2a has protein binding; input Myc [PMID 23277542]
Other statements:
- Cdkn2a (located in cytoplasm) [PMID 12154087]
- Cdkn2a (located in nucleolus (part of fibroblast)) [PMID 15485902]
- Cdkn2a (located in nucleolus (part of fibroblast)) [PMID 16199867]
- Cdkn2a (located in nucleolus) [PMID 11718560]
- Cdkn2a (located in nucleolus) [PMID 15567177]
- Cdkn2a (located in nucleolus) [PMID 15989966]
- Cdkn2a (located in nucleolus) [PMID 18625840]